TOX4 (Homo sapiens): relations recorded in Comparative Toxicogenomics Database
Pathway Commons computed the links between genes from records about chemicals. Many just mean that two genes share a chemical or a treatment in the cited papers.

TOX4 has its expression controlled by NOG [PMID 27188386].
TOX4 has its state changed by ABCC1 [PMID 12018890, 23052202, 26598702]; AQP9 [PMID 15336539, 16968895, 19100828, 23563754, 25953102, 26598702]; CSF3 [PMID 22940758, 26598702]; OGA; SLC2A1 [PMID 17064664, 26598702].
TOX4 is affected by Arsenic Trioxide [PMID 26598702]; N(alpha)-methyl-L-tryptophan [PMID 31054353]; Selenium [PMID 19244175]; Vitamin E [PMID 19244175]; aflatoxin B1 [PMID 27153756]; caffeine [PMID 35688186]; copper(II) sulfate [PMID 19549813]; dorsomorphin [PMID 27188386]; doxorubicin [PMID 29803840]; enzyme inhibitor [PMID 23301498]; ethyl methanesulfonate [PMID 23649840]; hydrogen peroxide [PMID 20044591]; methyl methanesulfonate [PMID 23649840]; phenylmercury acetate [PMID 26272509, 27188386]; testosterone enanthate [PMID 17440010]; trichostatin A [PMID 28542535]; valproic acid [PMID 22083351, 23179753]; zoledronic acid [PMID 20977926].